Equation: an N-acyl-D-glucosamine 6-phosphate = an N-acyl-D-mannosamine 6-phosphate
Participants:
- an N-acyl-D-glucosamine 6-phosphate [N-acyl-D-glucosamine 6-phosphate(2−)]: CHEBI:57599; formula C7H11NO9PR, charge -2; SMILES *C(=O)N[C@@H]1[C@@H](O)[C@H](O)[C@@H](COP(=O)([O-])[O-])O[C@H]1O
- an N-acyl-D-mannosamine 6-phosphate [N-acyl-D-mannosamine 6-phosphate(2−)]: CHEBI:57666; formula C7H11NO9PR, charge -2; SMILES *C(=O)N[C@H](C=O)[C@@H](O)[C@H](O)[C@H](O)COP(=O)([O-])[O-]
Reaction SMILES (left to right): *C(=O)N[C@@H]1[C@@H](O)[C@H](O)[C@@H](COP(=O)([O-])[O-])O[C@H]1O>>*C(=O)N[C@H](C=O)[C@@H](O)[C@H](O)[C@H](O)COP(=O)([O-])[O-]
Status: approved, chemically balanced.
General form of 1 reaction(s):
- N-acetyl-D-glucosamine 6-phosphate = aldehydo-N-acetyl-D-mannosamine 6-phosphate (RHEA:25257)

Enzymes curated in Swiss-Prot (144 proteins, 140 organisms):
- Clostridium perfringens (strain 13 / Type A): nanE (Q8XNZ3; physiological direction right-to-left; experimental; PMID:25320079)
- Fusobacterium nucleatum subsp. nucleatum (strain ATCC 25586 / DSM 15643 / BCRC 10681 / CIP 101130 / JCM 8532 / KCTC 2640 / LMG 13131 / VPI 4355): nanE (Q8RDN5; physiological direction right-to-left; experimental; PMID:29969107)
- Staphylococcus aureus (strain USA300): nanE (Q2FJU6; physiological direction right-to-left; experimental; PMID:34437902)
- Vibrio cholerae serotype O1 (strain ATCC 39315 / El Tor Inaba N16961): nanE (Q9KR62; physiological direction right-to-left; experimental; PMID:29969107)
- Actinobacillus pleuropneumoniae serotype 3 (strain JL03): nanE (B0BSI0; physiological direction right-to-left; by sequence model)
- Actinobacillus pleuropneumoniae serotype 5b (strain L20): nanE (A3N350; physiological direction right-to-left; by sequence model)
- Actinobacillus pleuropneumoniae serotype 7 (strain AP76): nanE (B3GZ03; physiological direction right-to-left; by sequence model)
- Aliivibrio fischeri (strain ATCC 700601 / ES114) (Vibrio fischeri): nanE (Q5E735; physiological direction right-to-left; by sequence model)
- Borrelia garinii subsp. bavariensis (strain ATCC BAA-2496 / DSM 23469 / PBi) (Borreliella bavariensis): nanE (Q660M6; physiological direction right-to-left; by sequence model)
- Borreliella afzelii (strain PKo) (Borrelia afzelii): nanE (Q0SMK9; physiological direction right-to-left; by sequence model)
- Borreliella burgdorferi (strain ATCC 35210 / DSM 4680 / CIP 102532 / B31) (Borrelia burgdorferi): nanE (O51589; physiological direction right-to-left; by sequence model)
- Borreliella burgdorferi (strain ZS7) (Borrelia burgdorferi): nanE (B7J2K0; physiological direction right-to-left; by sequence model)
- Brucella melitensis biotype 1 (strain ATCC 23456 / CCUG 17765 / NCTC 10094 / 16M): nanEK (Q8YBP2; physiological direction right-to-left; by similarity)
- Brucella suis biovar 1 (strain 1330): nanEK (Q8FWN5; physiological direction right-to-left; by similarity)
- Caldanaerobacter subterraneus subsp. tengcongensis (strain DSM 15242 / JCM 11007 / NBRC 100824 / MB4) (Thermoanaerobacter tengcongensis): nanE (Q8R7I7; physiological direction right-to-left; by sequence model)
- Clostridioides difficile (strain 630) (Peptoclostridium difficile): nanE (Q185B2; physiological direction right-to-left; by sequence model)
- Clostridium perfringens (strain ATCC 13124 / DSM 756 / JCM 1290 / NCIMB 6125 / NCTC 8237 / Type A): nanE (Q0TUP9; physiological direction right-to-left; by sequence model)
- Clostridium perfringens (strain SM101 / Type A): nanE (Q0SWI9; physiological direction right-to-left; by sequence model)
- Corynebacterium glutamicum (strain ATCC 13032 / DSM 20300 / JCM 1318 / BCRC 11384 / CCUG 27702 / LMG 3730 / NBRC 12168 / NCIMB 10025 / NRRL B-2784 / 534): nanE (Q8NMD0; physiological direction right-to-left; by sequence model)
- Corynebacterium glutamicum (strain R): nanE (A4QH48; physiological direction right-to-left; by sequence model)
- Cutibacterium acnes (strain DSM 16379 / KPA171202) (Propionibacterium acnes): nanE (Q6A6A0; physiological direction right-to-left; by sequence model)
- Edwardsiella ictaluri (strain 93-146): nanE (C5B754; physiological direction right-to-left; by sequence model)
- Enterobacter sp. (strain 638): nanE (A4WDW4; physiological direction right-to-left; by sequence model)
- Enterococcus faecalis (strain ATCC 700802 / V583): nanE (Q8KU93; physiological direction right-to-left; by sequence model)
- Escherichia coli (strain ATCC 8739 / DSM 1576 / NBRC 3972 / NCIMB 8545 / WDCM 00012 / Crooks): nanE (B1IQQ6; physiological direction right-to-left; by sequence model)
- Escherichia coli (strain K12 / DH10B): nanE (B1XHJ6; physiological direction right-to-left; by sequence model)
- Escherichia coli (strain K12 / MC4100 / BW2952): nanE (C4ZSW1; physiological direction right-to-left; by sequence model)
- Escherichia coli (strain K12): nanE (P0A761; physiological direction right-to-left; by sequence model)
- Escherichia coli (strain SE11): nanE (B6I1U1; physiological direction right-to-left; by sequence model)
- Escherichia coli (strain SMS-3-5 / SECEC): nanE (B1LGI8; physiological direction right-to-left; by sequence model)
- Escherichia coli O127:H6 (strain E2348/69 / EPEC): nanE (B7UJV6; physiological direction right-to-left; by sequence model)
- Escherichia coli O139:H28 (strain E24377A / ETEC): nanE (A7ZSB6; physiological direction right-to-left; by sequence model)
- Escherichia coli O157:H7: nanE (Q8X9G9; physiological direction right-to-left; by sequence model)
- Escherichia coli O157:H7 (strain EC4115 / EHEC): nanE (B5YSV0; physiological direction right-to-left; by sequence model)
- Escherichia coli O17:K52:H18 (strain UMN026 / ExPEC): nanE (B7NDK1; physiological direction right-to-left; by sequence model)
- Escherichia coli O1:K1 / APEC: nanE (A1AGB7; physiological direction right-to-left; by sequence model)
- Escherichia coli O45:K1 (strain S88 / ExPEC): nanE (B7MBY5; physiological direction right-to-left; by sequence model)
- Escherichia coli O6:H1 (strain CFT073 / ATCC 700928 / UPEC): nanE (P0A762; physiological direction right-to-left; by sequence model)
- Escherichia coli O6:K15:H31 (strain 536 / UPEC): nanE (Q0TCP3; physiological direction right-to-left; by sequence model)
- Escherichia coli O7:K1 (strain IAI39 / ExPEC): nanE (B7NKT4; physiological direction right-to-left; by sequence model)
- Escherichia coli O8 (strain IAI1): nanE (B7M0T5; physiological direction right-to-left; by sequence model)
- Escherichia coli O9:H4 (strain HS): nanE (A8A533; physiological direction right-to-left; by sequence model)
- Escherichia fergusonii (strain ATCC 35469 / DSM 13698 / CCUG 18766 / IAM 14443 / JCM 21226 / LMG 7866 / NBRC 102419 / NCTC 12128 / CDC 0568-73): nanE (B7LRJ1; physiological direction right-to-left; by sequence model)
- Glaesserella parasuis serovar 5 (strain SH0165) (Haemophilus parasuis): nanE (B8F667; physiological direction right-to-left; by sequence model)
- Haemophilus ducreyi (strain 35000HP / ATCC 700724): nanE (Q7VKN0; physiological direction right-to-left; by sequence model)
- Haemophilus influenzae (strain ATCC 51907 / DSM 11121 / KW20 / Rd): nanE (P71340; physiological direction right-to-left; by sequence model)
- Klebsiella aerogenes (Enterobacter aerogenes): nanE (Q939I2; physiological direction right-to-left; by sequence model)
- Klebsiella pneumoniae subsp. pneumoniae (strain ATCC 700721 / MGH 78578): nanE (A6TEN5; physiological direction right-to-left; by sequence model)
- Klebsiella variicola (strain 342) (Klebsiella pneumoniae): nanE (B5XSS5; physiological direction right-to-left; by sequence model)
- Lactiplantibacillus plantarum (strain ATCC BAA-793 / NCIMB 8826 / WCFS1) (Lactobacillus plantarum): nanE (P59441; physiological direction right-to-left; by sequence model)
- Lactobacillus gasseri (strain ATCC 33323 / DSM 20243 / BCRC 14619 / CIP 102991 / JCM 1131 / KCTC 3163 / NCIMB 11718 / NCTC 13722 / AM63): nanE (Q040Z7; physiological direction right-to-left; by sequence model)
- Lactobacillus johnsonii (strain CNCM I-12250 / La1 / NCC 533): nanE (Q74HT0; physiological direction right-to-left; by sequence model)
- Lactococcus lactis subsp. cremoris (strain MG1363): nanE (A2RKU2; physiological direction right-to-left; by sequence model)
- Lactococcus lactis subsp. cremoris (strain SK11): nanE (Q02YU5; physiological direction right-to-left; by sequence model)
- Lactococcus lactis subsp. lactis (strain IL1403) (Streptococcus lactis): nanE (Q9CGC2; physiological direction right-to-left; by sequence model)
- Latilactobacillus sakei subsp. sakei (strain 23K) (Lactobacillus sakei subsp. sakei): nanE (Q38V36; physiological direction right-to-left; by sequence model)
- Listeria innocua serovar 6a (strain ATCC BAA-680 / CLIP 11262): nanE (Q926V7; physiological direction right-to-left; by sequence model)
- Listeria monocytogenes serotype 4a (strain HCC23): nanE (B8DD13; physiological direction right-to-left; by sequence model)
- Listeria monocytogenes serotype 4b (strain CLIP80459): nanE (C1L0D5; physiological direction right-to-left; by sequence model)
- Listeria monocytogenes serotype 4b (strain F2365): nanE (Q71VW2; physiological direction right-to-left; by sequence model)
- Listeria monocytogenes serovar 1/2a (strain ATCC BAA-679 / EGD-e): nanE (Q8Y3N4; physiological direction right-to-left; by sequence model)
- Listeria welshimeri serovar 6b (strain ATCC 35897 / DSM 20650 / CCUG 15529 / CIP 8149 / NCTC 11857 / SLCC 5334 / V8): nanE (A0AMC4; physiological direction right-to-left; by sequence model)
- Malacoplasma penetrans (strain HF-2) (Mycoplasma penetrans): nanE (Q8EWM9; physiological direction right-to-left; by sequence model)
- Mycoplasma capricolum subsp. capricolum (strain California kid / ATCC 27343 / NCTC 10154): nanE (Q2SS69; physiological direction right-to-left; by sequence model)
- Mycoplasma mycoides subsp. mycoides SC (strain CCUG 32753 / NCTC 10114 / PG1): nanE (Q6MT55; physiological direction right-to-left; by sequence model)
- Mycoplasmopsis pulmonis (strain UAB CTIP) (Mycoplasma pulmonis): nanE (Q98QJ8; physiological direction right-to-left; by sequence model)
- Oceanobacillus iheyensis (strain DSM 14371 / CIP 107618 / JCM 11309 / KCTC 3954 / HTE831): nanE (Q8EMP6; physiological direction right-to-left; by sequence model)
- Pasteurella multocida (strain Pm70): nanE (Q9L6B4; physiological direction right-to-left; by sequence model)
- Pediococcus pentosaceus (strain ATCC 25745 / CCUG 21536 / LMG 10740 / 183-1w): nanE (Q03HR3; physiological direction right-to-left; by sequence model)
- Photobacterium profundum (strain SS9): nanE (Q6LPV5; physiological direction right-to-left; by sequence model)
- Proteus mirabilis (strain HI4320): nanE (B4EZY9; physiological direction right-to-left; by sequence model)
- Salmonella agona (strain SL483): nanE (B5F7J7; physiological direction right-to-left; by sequence model)
- Salmonella arizonae (strain ATCC BAA-731 / CDC346-86 / RSK2980): nanE (A9MNY8; physiological direction right-to-left; by sequence model)
- Salmonella paratyphi A (strain ATCC 9150 / SARB42): nanE1 (Q5PG85; physiological direction right-to-left; by sequence model); nanE2 (Q5PLF1; physiological direction right-to-left; by sequence model)
- Salmonella paratyphi B (strain ATCC BAA-1250 / SPB7): nanE (A9N831; physiological direction right-to-left; by sequence model)
- Salmonella typhi: nanE (P60668; physiological direction right-to-left; by sequence model)
- Salmonella typhimurium (strain LT2 / SGSC1412 / ATCC 700720): nanE1 (P60631; physiological direction right-to-left; by sequence model); nanE2 (Q8ZLQ7; physiological direction right-to-left; by sequence model)
- Shigella boydii serotype 18 (strain CDC 3083-94 / BS512): nanE (B2U1W1; physiological direction right-to-left; by sequence model)
- Shigella boydii serotype 4 (strain Sb227): nanE (Q31W92; physiological direction right-to-left; by sequence model)
- Shigella dysenteriae serotype 1 (strain Sd197): nanE (Q32BB6; physiological direction right-to-left; by sequence model)
- Shigella flexneri: nanE (P59442; physiological direction right-to-left; by sequence model)
- Shigella flexneri serotype 5b (strain 8401): nanE (Q0T067; physiological direction right-to-left; by sequence model)
- Shigella sonnei (strain Ss046): nanE (Q3YX25; physiological direction right-to-left; by sequence model)
- Shouchella clausii (strain KSM-K16) (Alkalihalobacillus clausii): nanE (Q5WK54; physiological direction right-to-left; by sequence model)
- Staphylococcus aureus (strain COL): nanE (Q5HJ50; physiological direction right-to-left; by sequence model)
- Staphylococcus aureus (strain JH1): nanE (A6TYA2; physiological direction right-to-left; by sequence model)
- Staphylococcus aureus (strain JH9): nanE (A5IPI5; physiological direction right-to-left; by sequence model)
- Staphylococcus aureus (strain MRSA252): nanE (Q6GJZ8; physiological direction right-to-left; by sequence model)
- Staphylococcus aureus (strain MSSA476): nanE (Q6GCF3; physiological direction right-to-left; by sequence model)
- Staphylococcus aureus (strain MW2): nanE (Q8NYC4; physiological direction right-to-left; by sequence model)
- Staphylococcus aureus (strain Mu3 / ATCC 700698): nanE (A7WXZ6; physiological direction right-to-left; by sequence model)
- Staphylococcus aureus (strain Mu50 / ATCC 700699): nanE (P65516; physiological direction right-to-left; by sequence model)
- Staphylococcus aureus (strain N315): nanE (P65517; physiological direction right-to-left; by sequence model)
- Staphylococcus aureus (strain NCTC 8325 / PS 47): nanE (Q2G157; physiological direction right-to-left; by sequence model)
- Staphylococcus aureus (strain Newman): nanE (A6QDV0; physiological direction right-to-left; by sequence model)
- Staphylococcus aureus (strain USA300 / TCH1516): nanE (A8YZE2; physiological direction right-to-left; by sequence model)
- Staphylococcus aureus (strain bovine RF122 / ET3-1): nanE (Q2YVA8; physiological direction right-to-left; by sequence model)
- Staphylococcus carnosus (strain TM300): nanE (B9DIJ5; physiological direction right-to-left; by sequence model)
- Staphylococcus haemolyticus (strain JCSC1435): nanE (Q4L9T7; physiological direction right-to-left; by sequence model)
- Staphylococcus saprophyticus subsp. saprophyticus (strain ATCC 15305 / DSM 20229 / NCIMB 8711 / NCTC 7292 / S-41): nanE (Q4A094; physiological direction right-to-left; by sequence model)
- Streptococcus agalactiae serotype III (strain NEM316): nanE (P65518; physiological direction right-to-left; by sequence model)
- Streptococcus agalactiae serotype Ia (strain ATCC 27591 / A909 / CDC SS700): nanE (Q3K3Z4; physiological direction right-to-left; by sequence model)
- Streptococcus agalactiae serotype V (strain ATCC BAA-611 / 2603 V/R): nanE (P65519; physiological direction right-to-left; by sequence model)
- Streptococcus gordonii (strain Challis / ATCC 35105 / BCRC 15272 / CH1 / DL1 / V288): nanE (A8AUI0; physiological direction right-to-left; by sequence model)
- Streptococcus pneumoniae (strain 70585): nanE (C1C8S3; physiological direction right-to-left; by sequence model)
- Streptococcus pneumoniae (strain ATCC BAA-255 / R6): nanE2 (P65521; physiological direction right-to-left; by sequence model); nanE1 (Q8DPF0; physiological direction right-to-left; by sequence model)
- Streptococcus pneumoniae (strain Taiwan19F-14): nanE (C1CSU8; physiological direction right-to-left; by sequence model)
- Streptococcus pneumoniae serotype 4 (strain ATCC BAA-334 / TIGR4): nanE2 (P65520; physiological direction right-to-left; by sequence model); nanE1 (Q97Q95; physiological direction right-to-left; by sequence model)
- Streptococcus pyogenes serotype M1: nanE (P65522; physiological direction right-to-left; by sequence model)
- Streptococcus pyogenes serotype M12 (strain MGAS2096): nanE (Q1JDM7; physiological direction right-to-left; by sequence model)
- Streptococcus pyogenes serotype M12 (strain MGAS9429): nanE (Q1JNJ8; physiological direction right-to-left; by sequence model)
- Streptococcus pyogenes serotype M18 (strain MGAS8232): nanE (P65523; physiological direction right-to-left; by sequence model)
- Streptococcus pyogenes serotype M2 (strain MGAS10270): nanE (Q1JIP7; physiological direction right-to-left; by sequence model)
- Streptococcus pyogenes serotype M28 (strain MGAS6180): nanE (Q48VD6; physiological direction right-to-left; by sequence model)
- Streptococcus pyogenes serotype M3 (strain ATCC BAA-595 / MGAS315): nanE (P0DC68; physiological direction right-to-left; by sequence model)
- Streptococcus pyogenes serotype M3 (strain SSI-1): nanE (P0DC69; physiological direction right-to-left; by sequence model)
- Streptococcus pyogenes serotype M4 (strain MGAS10750): nanE (Q1J8K5; physiological direction right-to-left; by sequence model)
- Streptococcus pyogenes serotype M49 (strain NZ131): nanE (B5XJP1; physiological direction right-to-left; by sequence model)
- Streptococcus pyogenes serotype M5 (strain Manfredo): nanE (A2RCG2; physiological direction right-to-left; by sequence model)
- Streptococcus pyogenes serotype M6 (strain ATCC BAA-946 / MGAS10394): nanE (Q5XDY5; physiological direction right-to-left; by sequence model)
- Streptococcus sanguinis (strain SK36): nanE (A3CK30; physiological direction right-to-left; by sequence model)
- Streptococcus suis: nanE (P0CB52; physiological direction right-to-left; by sequence model)
- Streptococcus suis (strain 05ZYH33): nanE (A4VW79; physiological direction right-to-left; by sequence model)
- Streptococcus suis (strain P1/7): nanE (C5VXY0; physiological direction right-to-left; by sequence model)
- Streptococcus uberis (strain ATCC BAA-854 / 0140J): nanE (B9DVU8; physiological direction right-to-left; by sequence model)
- Synechococcus elongatus (strain ATCC 33912 / PCC 7942 / FACHB-805) (Anacystis nidulans R2): nanE (Q31KC5; physiological direction right-to-left; by sequence model)
- Synechococcus sp. (strain ATCC 27144 / PCC 6301 / SAUG 1402/1) (Anacystis nidulans): nanE (Q5N1J0; physiological direction right-to-left; by sequence model)
- Thermosynechococcus vestitus (strain NIES-2133 / IAM M-273 / BP-1): nanE (Q8DGQ5; physiological direction right-to-left; by sequence model)
- Vibrio cholerae serotype O1 (strain ATCC 39541 / Classical Ogawa 395 / O395): nanE (A5F7B9; physiological direction right-to-left; by sequence model)
- Vibrio cholerae serotype O1 (strain M66-2): nanE (C3LNA0; physiological direction right-to-left; by sequence model)
- Vibrio vulnificus (strain CMCP6): nanE (Q8D613; physiological direction right-to-left; by sequence model)
- Vibrio vulnificus (strain YJ016): nanE (Q7MD32; physiological direction right-to-left; by sequence model)
- Yersinia pestis: nanE (Q8ZCG8; physiological direction right-to-left; by sequence model)
- Yersinia pestis (strain Pestoides F): nanE (A4TMJ5; physiological direction right-to-left; by sequence model)
- Yersinia pestis bv. Antiqua (strain Antiqua): nanE (Q1C5U6; physiological direction right-to-left; by sequence model)
- Yersinia pestis bv. Antiqua (strain Nepal516): nanE (Q1CJY8; physiological direction right-to-left; by sequence model)
- Yersinia pseudotuberculosis serotype I (strain IP32953): nanE (Q668J7; physiological direction right-to-left; by sequence model)
- Yersinia pseudotuberculosis serotype IB (strain PB1/+): nanE (B2K948; physiological direction right-to-left; by sequence model)
- Yersinia pseudotuberculosis serotype O:1b (strain IP 31758): nanE (A7FG95; physiological direction right-to-left; by sequence model)
- Yersinia pseudotuberculosis serotype O:3 (strain YPIII): nanE (B1JFV9; physiological direction right-to-left; by sequence model)

Literature: PMID:14285487

Enzyme classification: EC 5.1.3.9, N-acylglucosamine-6-phosphate 2-epimerase
Gene Ontology function: GO:0047465 N-acylglucosamine-6-phosphate 2-epimerase activity
Cross-references: MetaCyc 5.1.3.9-RXN; KEGG R02770
Rhea entry RHEA:23932.
